dTDP-4-amino-2,3,4,6-tetradeoxy-D-glucose (cpd18016) in ModelSEED biochemistry

formula C16H26N3O12P2, charge -1; SMILES Cc1cn([C@H]2C[C@H](O)[C@@H](COP(=O)([O-])OP(=O)([O-])O[C@@H]3CC[C@H]([NH3+])[C@@H](C)O3)O2)c(=O)[nH]c1=O; InChIKey QBCDCCNQCPTNSU-GSZZWUTPSA-M

Synonyms: 5'-O-{[({[(2R,5S,6R)-5-azaniumyl-6-methyloxan-2-yl]oxy}phosphinato)oxy]phosphinato}thymidine; dTDP-4-amino-2,3,4,6-tetradeoxy-alpha-D-erythro-hexopyranose; dTDP-4-ammonio-2,3,4,6-tetradeoxy-alpha-D-erythro-hexopyranose(1-); dTDP-[(2R,5S,6R)-5-aminotetrahydro-6-methyl-2H-pyran-2-yl] ester

KEGG C18033; MetaCyc CPD-13383; ChEBI 90945

Formed in:
- L-Glutamate + dTDP-4-oxo-2,3,6-trideoxy-D-glucose <=> 2-Oxoglutarate + dTDP-4-amino-2,3,4,6-tetradeoxy-D-glucose (rxn15872, EC 2.6.1.-, 2.6.1.110)
Consumed in:
- 2 S-Adenosyl-L-methionine + dTDP-4-amino-2,3,4,6-tetradeoxy-D-glucose <=> 2 S-Adenosyl-homocysteine + 2 H+ + dTDP-D-forosamine (rxn15873, EC 2.1.1.-, 2.1.1.324)
- S-Adenosyl-L-methionine + dTDP-4-amino-2,3,4,6-tetradeoxy-D-glucose <=> S-Adenosyl-homocysteine + H+ + TDP-N-monodesmethyl-D-forosamine (rxn22874)